Pathway figure: Regulation of the mTORC1 pathway by two distinct small GTPases
Paper: Tuberous sclerosis complex, implication from a rare genetic disease to common cancer treatment. Ken Inoki, et al. Hum Mol Genet. 2009 Apr 15;18(R1):R94-R100. PMC2657945, F2
Possible Homo sapiens genes, matched automatically to the figure's text: TSC1, TSC2, RHEB

Caption: Regulation of the mTORC1 pathway by two distinct small GTPases. (A) Drosophila genetic study indicates that Rags function parallel to or upstream of Rheb to regulate mTORC1 activity. (B) Rags regulate mTORC1 localization in response to amino acid availability.
